Left side:
- [Rab1 protein]-O(4)-(5'-adenylyl)-L-tyrosine: GENERIC:13638; reactive part L-tyrosine-O-adenyl residue (CHEBI:83624)
- H2O [water]: CHEBI:15377; formula H2O, charge 0; SMILES O
Right side:
- [Rab1 protein]-L-tyrosine: GENERIC:13639; reactive part L-tyrosine residue (CHEBI:46858)
- AMP [adenosine 5'-monophosphate(2−)]: CHEBI:456215; formula C10H12N5O7P, charge -2; SMILES Nc1ncnc2c1ncn2[C@@H]1O[C@H](COP(=O)([O-])[O-])[C@@H](O)[C@H]1O
- H(+) [hydron]: CHEBI:15378; formula H, charge 1; SMILES [H+]
Reaction SMILES (left to right): *N[C@@H](CC1=CC=C(OP(=O)([O-])OC[C@H]2O[C@@H](N3/C=N\C4=C(N)N=CN=C43)[C@H](O)[C@@H]2O)C=C1)C(*)=O.[H]O[H]>>*N[C@@H](CC1=CC=C(O)C=C1)C(*)=O.NC1=NC=NC2=C1N=CN2[C@@H]1O[C@H](COP(=O)([O-])[O-])[C@@H](O)[C@H]1O.[H+]
Status: approved, chemically balanced.

Enzymes curated in Swiss-Prot (1 proteins, 1 organisms):
- Legionella pneumophila subsp. pneumophila (strain Philadelphia 1 / ATCC 33152 / DSM 7513): sidD, Adenosine monophosphate-protein hydrolase SidD (Q5ZSQ2; experimental; PMID:21680813, PMID:21734656)

Literature: PMID:21734656, PMID:21680813

These participants make up RHEA:53740: [Rab1 protein]-O(4)-(5'-adenylyl)-L-tyrosine + H2O = [Rab1 protein]-L-tyrosine + AMP + H(+)
